# DNA primase large subunit
KEGG ortholog K18882
Symbol: priL, pri2, priB

[Pathways]
DNA replication (map03030)

[Functional classification]
KEGG Orthology (KO) > Brite Hierarchies > Protein families: genetic information processing > DNA replication proteins
DNA replication proteins > Prokaryotic type > DNA Replication Initiation Factors > Initiation factors (archaeal)

[Cross-references]
COG: COG2219

[References]
Ito N et al. Molecular basis for the subunit assembly of the primase from an archaeon Pyrococcus horikoshii. FEBS J 274:1340-51 (2007) doi:10.1111/j.1742-4658.2007.05690.x
